Target: CDC123
Organism: Homo sapiens
Identifier: O75794
Protein name: Translation initiation factor eIF2 assembly protein

Regulation collected from pathway and interaction resources:
1. AR (Androgen receptor) regulates transcription of CDC123 [HTRIdb; PMID 20610535]
2. FOXP3 (Forkhead box protein P3) regulates transcription of CDC123 [HTRIdb; PMID 20554955]
3. Binding partners, no direction known: EIF2S3 [HINT, IntAct; PMID 33961781, 35271311, 37507029]

Intercellular roles and location: intracellular